A KEGG module

## Reaction steps
1. Chanoclavine-I aldehyde => Dihydrochanoclavine-I aldehyde. Dihydrochanoclavine-I aldehyde + NADP+ <=> Chanoclavine-I aldehyde + NADPH + H+ (R12090, EC 1.3.1.100); catalysed by chanoclavine-I aldehyde reductase (FGAOX3, K19182).
2. Dihydrochanoclavine-I aldehyde => 6,8-Dimethyl-6,7-didehydroergoline. Dihydrochanoclavine-I aldehyde + H+ <=> 6,8-Dimethyl-6,7-didehydroergoline + H2O (R12091).
3. 6,8-Dimethyl-6,7-didehydroergoline => Festuclavine. Festuclavine + NAD+ <=> 6,8-Dimethyl-6,7-didehydroergoline + NADH + H+ (R10163, EC 1.5.1.44); catalysed by festuclavine dehydrogenase (FGAFS, K19183).
4. Festuclavine => Fumigaclavine B. Festuclavine <=> Fumigaclavine B (R12093).
5. Fumigaclavine B => Fumigaclavine A. Acetyl-CoA + Fumigaclavine B <=> CoA + Fumigaclavine A (R10200, EC 2.3.1.205); catalysed by fumigaclavine B O-acetyltransferase (FGAAT, K19184).
6. Fumigaclavine A => Fumigaclavine C. Fumigaclavine A + Dimethylallyl diphosphate <=> Fumigaclavine C + Diphosphate (R10201, EC 2.5.1.100); catalysed by fumigaclavine A dimethylallyltransferase (FGAPT1, K14135).

## Required orthologs, block by block
1. chanoclavine-I aldehyde reductase (FGAOX3, K19182)
2. festuclavine dehydrogenase (FGAFS, K19183)
3. a step with no known enzyme
4. fumigaclavine B O-acetyltransferase (FGAAT, K19184)
5. fumigaclavine A dimethylallyltransferase (FGAPT1, K14135)

## Logical definition
K19182 K19183 -- K19184 K14135

## Organisms with the complete set
- 1 genomes: Fungi 1
- Including Aspergillus fumigatus

Name of this module: Fumigaclavine biosynthesis, chanoclavine-I aldehyde => fumigaclavine C
KEGG module M00964
Class: Pathway modules > Biosynthesis of other secondary metabolites > Biosynthesis of phytochemical compounds

## Pathways
- Indole alkaloid biosynthesis (map00901)
- Metabolic pathways (map01100)
- Biosynthesis of secondary metabolites (map01110)

## References
- Wallwey C et al. Ergot alkaloid biosynthesis in Aspergillus fumigatus: Conversion of chanoclavine-I aldehyde to festuclavine by the festuclavine synthase FgaFS in the presence of the old yellow enzyme FgaOx3. Org Biomol Chem 8:3500-8 (2010) doi:10.1039/c003823g
- Liu X et al. Ergot alkaloid biosynthesis in Aspergillus fumigatus: FgaAT catalyses the acetylation of fumigaclavine B. Chembiochem 10:2325-8 (2009) doi:10.1002/cbic.200900395
